TOMM70
Type: protein
Organism: Homo sapiens
Identifier: O94826
Protein name: Mitochondrial import receptor subunit TOM70

Curated causal relations that act on it:
1. DYRK1A (Dual specificity tyrosine-phosphorylation-regulated kinase 1A) up-regulates the activity of TOMM70 by phosphorylation at Ser91 (KTPEGRAsPAPGSGH).
  Evidence (PMID 34257281; Homo sapiens): Phosphorylation of TOM70 Ser91 by DYRK1A stimulates interaction of TOM70 with the core TOM translocase.